Decreased, angiogenesis leads to Activated, gastric ulcer formation
Key event relationship 1542, AOP-Wiki
Upstream event: Decreased, angiogenesis
Downstream event: Activated, gastric ulcer formation

Part of:
- NSAID induced PTGS2 inactivation to gastric ulcer (AOP 228)